Module: Methanogen
KEGG module M00617
Class: Signature modules > Module set > Metabolic capacity

Required orthologs, block by block
(1) Methanogenesis, CO2 => methane (M00567) or Methanogenesis, acetate => methane (M00357) or Methanogenesis, methanol => methane (M00356) or Methanogenesis, methylamine/dimethylamine/trimethylamine => methane (M00563)

Logical definition
M00567,M00357,M00356,M00563
